beta-D-glucosyl-N-dodecanoylsphing-4-enine + cholesterol = N-dodecanoylsphing-4-enine + cholesteryl 3-beta-D-glucoside
Rhea reaction RHEA:70307

Left side:
- beta-D-glucosyl-N-dodecanoylsphing-4-enine [β-D-glucosyl-N-(dodecanoyl)sphingosine]: CHEBI:76297; formula C36H69NO8, charge 0; SMILES CCCCCCCCCCCCC/C=C/[C@@H](O)[C@H](CO[C@@H]1O[C@H](CO)[C@@H](O)[C@H](O)[C@H]1O)NC(=O)CCCCCCCCCCC
- cholesterol: CHEBI:16113; formula C27H46O, charge 0; SMILES CC(C)CCC[C@@H](C)[C@H]1CC[C@H]2[C@@H]3CC=C4C[C@@H](O)CC[C@]4(C)[C@H]3CC[C@]12C
Right side:
- N-dodecanoylsphing-4-enine [N-dodecanoylsphingosine]: CHEBI:72956; formula C30H59NO3, charge 0; SMILES CCCCCCCCCCCCC/C=C/[C@@H](O)[C@H](CO)NC(=O)CCCCCCCCCCC
- cholesteryl 3-beta-D-glucoside [cholesteryl β-D-glucoside]: CHEBI:17495; formula C33H56O6, charge 0; SMILES CC(C)CCC[C@@H](C)[C@H]1CC[C@H]2[C@@H]3CC=C4C[C@@H](O[C@@H]5O[C@H](CO)[C@@H](O)[C@H](O)[C@H]5O)CC[C@]4(C)[C@H]3CC[C@]12C
Reaction SMILES (left to right): CCCCCCCCCCCCC/C=C/[C@@H](O)[C@H](CO[C@@H]1O[C@H](CO)[C@@H](O)[C@H](O)[C@H]1O)NC(=O)CCCCCCCCCCC.[H][C@@]12C/C=C3/C[C@@H](O)CC[C@]3(C)[C@@]1([H])CC[C@@]1(C)[C@@]2([H])CC[C@]1([H])[C@H](C)CCCC(C)C>>CCCCCCCCCCCCC/C=C/[C@@H](O)[C@H](CO)NC(=O)CCCCCCCCCCC.[H][C@@]12CC=C3C[C@@H](O[C@@H]4O[C@H](CO)[C@@H](O)[C@H](O)[C@H]4O)CC[C@]3(C)[C@@]1([H])CC[C@@]1(C)[C@@]2([H])CC[C@]1([H])[C@H](C)CCCC(C)C
Status: approved, chemically balanced.
Specific form of: a beta-D-glucosyl-(1<->1')-N-acylsphing-4-enine + cholesterol = cholesteryl 3-beta-D-glucoside + an N-acylsphing-4-enine (RHEA:58264)

Enzymes curated in Swiss-Prot (6 proteins, 6 organisms):
- Homo sapiens (Human): GBA1, Lysosomal acid glucosylceramidase (P04062; physiological direction left-to-right and right-to-left; experimental; PMID:24211208)
- Bos taurus (Bovine): GBA1, Lysosomal acid glucosylceramidase (Q2KHZ8; physiological direction left-to-right and right-to-left; by similarity)
- Mus musculus (Mouse): Gba1, Lysosomal acid glucosylceramidase (P17439; physiological direction left-to-right and right-to-left; by similarity)
- Pan troglodytes (Chimpanzee): GBA1, Lysosomal acid glucosylceramidase (Q9BDT0; physiological direction left-to-right and right-to-left; by similarity)
- Pongo abelii (Sumatran orangutan) (Pongo pygmaeus abelii): GBA1, Lysosomal acid glucosylceramidase (Q5R8E3; physiological direction left-to-right and right-to-left; by similarity)
- Sus scrofa (Pig): GBA1, Lysosomal acid glucosylceramidase (Q70KH2; physiological direction left-to-right and right-to-left; by similarity)

Literature: PMID:24211208
